Organism: Homo sapiens
EC: 2.4.1.17

Reactions catalysed
Acetaminophen + Uridine diphosphate glucuronic acid => Acetaminophen glucuronide + Uridine 5'-diphosphate

Function
UDPGT is of major importance in the conjugation and subsequent elimination of potentially toxic xenobiotics and endogenous compounds. This isoform has specificity for phenols.

Enzyme or complex: UDP-glucuronosyltransferase 1-6 (UGT1A6, UniProt P19224)